A KEGG ortholog group

Pathways
- Cell cycle (map04110)
- Cell cycle - yeast (map04111)
- Meiosis - yeast (map04113)
- Oocyte meiosis (map04114)

Diseases
- Cornelia de Lange syndrome (H00631)

Functional classification
- KEGG Orthology (KO) > Brite Hierarchies > Protein families: genetic information processing > Chromosome and associated proteins
- KEGG Orthology (KO) > Brite Hierarchies > Protein families: signaling and cellular processes > Proteoglycans
- Chromosome and associated proteins > Eukaryotic type > Sister chromatid cohesion proteins > Cohesin complex
- Chromosome and associated proteins > Eukaryotic type > Meiosis-specific proteins > Cohesin complex and associated proteins
- Proteoglycans > Extracellular matrix (ECM) proteoglycans > Basement membrane proteoglycans

The ortholog described above: structural maintenance of chromosome 3 (chondroitin sulfate proteoglycan 6)
KEGG ortholog K06669
Symbol: SMC3, CSPG6

Genes in model organisms
- Homo sapiens (human): SMC3
- Mus musculus (house mouse): Smc3
- Drosophila melanogaster (fruit fly): SMC3
- Caenorhabditis elegans (nematode): smc-3
- Saccharomyces cerevisiae (budding yeast): SMC3
- Arabidopsis thaliana (thale cress): TTN7
- Rattus norvegicus (rat): Smc3
- Danio rerio (zebrafish): smc3
- Schizosaccharomyces pombe (fission yeast): psm3
- Oryza sativa japonica (Japanese rice): 4328210

Cross-references
- COG: COG1196

References
- Sumara I et al. Characterization of vertebrate cohesin complexes and their regulation in prophase. J Cell Biol 151:749-62 (2000) doi:10.1083/jcb.151.4.749
